MNXR113604: L-tyrosine 4-methylphenol-lyase (2-iminoacetate-forming)

Reaction: Reduced acceptor (MNXM1102419) + S-adenosyl-L-methionine (MNXM1363767) + L-tyrosine (MNXM76) = 5'-deoxyadenosine (MNXM1103313) + 2-iminoacetate (MNXM1984) + L-methionine (MNXM738804) + 4-methylphenol (MNXM828) + Acceptor (MNXM8975)
Not balanced or not checked.
EC numbers: 4.1.99.19 (2-iminoacetate synthase)

The same reaction in each source database:
- KEGG R10246 (L-tyrosine 4-methylphenol-lyase (2-iminoacetate-forming)): L-Tyrosine + S-Adenosyl-L-methionine + Reduced acceptor <=> Iminoglycine + 4-Cresol + 5'-Deoxyadenosine + L-Methionine + Acceptor
